MAP3K13 (mitogen-activated protein kinase kinase kinase 13)
Signalling relations curated in SPIKE. Organism: Homo sapiens.

- Interacts with: MAP3K13 (IP) [PMID 11163770]; MAP3K13 (IP) [PMID 11163770]